Pathway figure: Virus entry initiates the interferon (IFN) response
Paper: The Key Roles of Interferon Lambda in Human Molecular Defense against Respiratory Viral Infections. Alexey A. Lozhkov, et al. Pathogens. 2020 Dec;9(12):989. PMC7760417, F1
Automatic matches of the figure's words to Homo sapiens gene names (unchecked): IFNAR1, IFNLR1, TYK2, MYD88, MAL, IRF3

Caption: Virus entry initiates the interferon (IFN) response. Upon entering a cell, virus activates Pattern Recognition Receptors (PRR) that include the Toll-like receptors (TLR), the RIG-I-like receptors (RLR), the NOD-like receptors, and some cytosolic nucleic acid receptors. These PRR activate adaptor molecules like MyD88, Mal, TRIF, and TRAM. PRR also activate the MAPK pathway. The Adaptor molecules activate Transcription factors like IRF-3, IRF-7 and NF-kB. IFN mRNA are transcribed and they express the type I, type II (not shown), and type III IFN. Type I and Type III IFN bind to distinct receptors that activate similar signaling pathways and transcriptional responses. The heterodimeric IFN receptors signal through the JAK/STAT pathways to form a complex with IRF-9 to initiate the expression of hundreds of Interferon stimulated genes (ISG). The ISG are peptidic antivirals that interfere with virus replication.
